gibberellin inactivation II (methylation)

Organisms with evidence: Arabidopsis thaliana col, Lygodium circinatum
Source: MetaCyc

Reaction steps:
1. S-adenosyl-L-methionine + gibberellin A9 => methyl gibberellin A9 + S-adenosyl-L-homocysteine (EC 2.1.1.275; RXN-11358)
   enzyme: GA9 carboxyl methyltransferase [Arabidopsis thaliana], encoded by GAMT1 (At4g26420); activated by K+, ammonium; inhibited by Fe3+, Fe2+, Cu2+, Zn2+
   enzyme: GA9 carboxyl methyltransferase [Arabidopsis thaliana], encoded by GAMT2 (At5g56300)
2. S-adenosyl-L-methionine + gibberellin A4 => methyl gibberellin A4 + S-adenosyl-L-homocysteine (EC 2.1.1.276; RXN-11359)
   enzyme: GA4 carboxyl methyltransferase [Arabidopsis thaliana], encoded by GAMT1 (At4g26420)
   enzyme: GA4 carboxyl methyltransferase [Arabidopsis thaliana], encoded by GAMT2 (At5g56300); activated by Cu2+, Zn2+; inhibited by Fe3+
3. S-adenosyl-L-methionine + gibberellin A20 => methyl gibberellin A20 + S-adenosyl-L-homocysteine (EC 2.1.1.-; RXN-11360)
   enzyme: GA20 carboxyl methyltransferase [Arabidopsis thaliana], encoded by GAMT1 (At4g26420)
4. S-adenosyl-L-methionine + gibberellin A34 => methyl gibberellin A34 + S-adenosyl-L-homocysteine (EC 2.1.1.-; RXN-11384)
   enzyme: GA4 carboxyl methyltransferase [Arabidopsis thaliana], encoded by GAMT2 (At5g56300)

Genes (2): GAMT1, GAMT2

Identifier: PWY-6477
Synonyms: gibberellin carboxymethylation; gibberellin methylation
Pathway class: Gibberellin Degradation; Gibberellin Inactivation; Metabolic Clusters
Linked pathways: gibberellin A9 -> gibberellin biosynthesis I (non C-3, non C-13 hydroxylation); gibberellin A34 -> gibberellin inactivation I (2beta-hydroxylation); gibberellin A4 -> gibberellin biosynthesis I (non C-3, non C-13 hydroxylation); gibberellin A20 -> gibberellin biosynthesis III (early C-13 hydroxylation)
Expected taxonomic range: Viridiplantae
References: PMID 19560174, 9701576, 12475622, 12481092, 11986764, 5638147, 10200325, 16193045, 17220201, 12226326

Summary:
General Background

At the time of this review, over 130 fully characterized gibberellins (starting with GA1 [PMID 5638147]) have been identified in more than a hundred vascular plant species, seven bacteria and seven fungi [PMID 11986764]. Of these gibberellins only a few have biological activity. Many of the GAs identified early in the history of the discovery of these hormones are the ones which possess the highest biological activity. These include GA1, GA3, GA4, GA5, GA6 and GA7. GA1 is the most active GA for stem elongation in Zea mays and Pisum sativum, while GA4 is the most active GA in Cucurbitaceae and in Arabidopsis thaliana. GA3 (gibberellic acid), on the other hand, has been identified in more than 40 plants and is the major GA in the fungus Fusarium fujikuroi. GA3 is used commercially to promote seed germination, stem elongation and fruit growth [PMID 12475622].

Gibberellins are diterpenes which, in higher plants, are synthesized in the plastids from glyceraldehyde-3-phosphate and pyruvate via the isopentenyl diphosphate (IPP). They all have either 19 or 20 carbon units grouped into either four or five ring systems (see C20-gibberellin skeleton and C19-gibberellin skeleton, respectively).

Active gibberellins show many physiological effects, each depending on the type of gibberellin present as well as the species of plant. Some of the physiological processes stimulated by gibberellins are: i) stimulation of stem elongation by stimulating cell division and elongation, ii) stimulation of bolting/flowering in response to long days, iii) interruption of seed dormancy in plants requiring stratification or light to induce germination, iv) stimulation of enzyme production (α-amylases) in germinating cereal grains for mobilization of seed reserves, v) induction of maleness in dioecious flowers (sex expression), vi) parthenocarpic (seedless) fruit development, and vii) delay of senescence in leaves and citrus fruits.

Given the important roles that GAs play in plant growth and development, several levels of regulation are used to carefully control the level and types of bioactive GAs present in various tissues. Direct chemical modifications to gibberellins including oxidation (see gibberellin inactivation I (2β-hydroxylation), ([PMID 12481092, 10200325], et al.)), epoxidation (see gibberellin inactivation III (epoxidation)) and methylation (this pathway) [PMID 17220201] may be used to reduce the levels of bioactive GAs.

About This Pathway

Gibberellin methylation is believed to inactivate bioactive GAs and to lead to their further catabolism [PMID 17220201]. The existence of this pathway is supported by the identification of two enzymes from Arabidopsis, GAMT1 and GAMT2, that can catalyze GA methylation in vitro [PMID 17220201]. Although no methylated forms of GA have been detected in Arabidopsis plants to date, over-expression of the enzymes reduced the levels of active GAs while a gamt1 gamt2 double mutant had elevated levels of bioactive GAs arguing that these enzymes do play a role in gibberellin metabolism in vivo. In addition, there is evidence for the existence of methylated GAs as these have been observed in at least one plant species, namely, the fern Lygodium circinatum [PMID 12226326]. Although gibberellins are produced by a number of fungi (for example, see gibberellin biosynthesis IV (Gibberella fujikuroi)) and bacteria, there is no evidence to date of GA methyl ester formation in these species, and it may be unlikely to occur in organisms where GA does not play a role as an endogenous signaling molecule that needs to be selectively inactivated [PMID 19560174].

Several lines of evidence suggest that GA methyl esters are not biologically active. Importantly, direct application of exogenous GA methyl esters are not nearly as effective at inducing GA-mediated biological responses as non-methylated GAs in several plant species including Arabidopsis thaliana [PMID 9701576]. In addition, the putative GA receptor in rice, GID1, does not bind to GA methyl esters significantly [PMID 16193045]. On the other hand, in some assays, methyl or dimethyl-GAs appear to cause biological responses [PMID 12226326]. It is possible that specific GA methyl esters will have different biological activities in different species.

The role of GA methylation in various plant processes will also depend on the tissues and organs in which this process occurs. In Arabidopsis, expression of the two GA carboxymethyl transferases is largely limited to siliques during the later stages of development indicating that methylation of GAs might play a limited role in other GA-regulated processes that occur in other organs or in different developmental stages [PMID 17220201]. Additional studies on different plant species will reveal if expression during seed development is a generalized trend or if this expression pattern is limited to Arabidopsis thaliana.

Several other plant hormones including jasmonic acid and salicylic acid may be reversibly methylated and later demethylated to be reactivated. There is no evidence to date that GA methyl esters can be cleaved by methylesterases, but, it is interesting to note that the GID1 receptor in rice is part of the superfamily that includes the methyl salicylate and methyl jasmonate methylesterases [PMID 17220201, 16193045].
